UDP-4-deoxy-4-formamido-beta-L-arabinose biosynthesis in Yersinia pseudotuberculosis serotype O:1b (strain IP 31758)

Class: Nucleotide-sugar biosynthesis

Sub-pathway: UDP-4-deoxy-4-formamido-beta-L-arabinose from UDP-alpha-D-glucuronate
Step 1 of 3: Bifunctional polymyxin resistance protein ArnA, gene arnA (YpsIP31758_1727), UniProt A7FHH4, EC 2.1.2.13, 1.1.1.305
  UDP-alpha-D-glucuronate + NAD(+) = UDP-beta-L-threo-pentopyranos-4-ulose + CO2 + NADH [RHEA:24702]
  UDP-4-amino-4-deoxy-beta-L-arabinose + (6R)-10-formyltetrahydrofolate = UDP-4-deoxy-4-formamido-beta-L-arabinose + (6S)-5,6,7,8-tetrahydrofolate + H(+) [RHEA:24706]
  Function: Bifunctional enzyme that catalyzes the oxidative decarboxylation of UDP-glucuronic acid (UDP-GlcUA) to UDP-4-keto-arabinose (UDP-Ara4O) and the addition of a formyl group to UDP-4-amino-4-deoxy-L-arabinose (UDP-L-Ara4N) to form UDP-L-4-formamido-arabinose (UDP-L-Ara4FN). The modified arabinose is attached to lipid A and is required for resistance to polymyxin and cationic antimicrobial peptides.
  Evidence for the pathway: by sequence model
Step 2 of 3: UDP-4-amino-4-deoxy-L-arabinose--oxoglutarate aminotransferase, gene arnB (YpsIP31758_1723), UniProt A7FHH2, EC 2.6.1.87
  UDP-4-amino-4-deoxy-beta-L-arabinose + 2-oxoglutarate = UDP-beta-L-threo-pentopyranos-4-ulose + L-glutamate [RHEA:24710]
  Cofactors: pyridoxal 5'-phosphate
  Function: Catalyzes the conversion of UDP-4-keto-arabinose (UDP-Ara4O) to UDP-4-amino-4-deoxy-L-arabinose (UDP-L-Ara4N). The modified arabinose is attached to lipid A and is required for resistance to polymyxin and cationic antimicrobial peptides.
  Evidence for the pathway: by sequence model
Step 3 of 3: Bifunctional polymyxin resistance protein ArnA, gene arnA (YpsIP31758_1727), UniProt A7FHH4, EC 2.1.2.13, 1.1.1.305
  UDP-alpha-D-glucuronate + NAD(+) = UDP-beta-L-threo-pentopyranos-4-ulose + CO2 + NADH [RHEA:24702]
  UDP-4-amino-4-deoxy-beta-L-arabinose + (6R)-10-formyltetrahydrofolate = UDP-4-deoxy-4-formamido-beta-L-arabinose + (6S)-5,6,7,8-tetrahydrofolate + H(+) [RHEA:24706]
  Evidence for the pathway: by sequence model
